Gluconeogenesis in Nitrosomonas eutropha (strain DSM 101675 / C91 / Nm57)

Class: Carbohydrate biosynthesis

Member: Fructose-1,6-bisphosphatase class 1, gene fbp (Neut_1176), UniProt Q0AGV1, EC 3.1.3.11
  beta-D-fructose 1,6-bisphosphate + H2O = beta-D-fructose 6-phosphate + phosphate [RHEA:11064]
  Cofactors: Mg(2+)
  Location: Cytoplasm
  Evidence for the pathway: by sequence model
Member: Triosephosphate isomerase, gene tpiA (Neut_0920), UniProt Q0AHK2, EC 5.3.1.1
  D-glyceraldehyde 3-phosphate = dihydroxyacetone phosphate [RHEA:18585]
  Location: Cytoplasm
  Function: Involved in the gluconeogenesis. Catalyzes stereospecifically the conversion of dihydroxyacetone phosphate (DHAP) to D-glyceraldehyde-3-phosphate (G3P).
  Evidence for the pathway: by sequence model
